Pathway figure: Pathway Driven Target Selection in Klebsiella pneumoniae: Insights Into Carbapenem Exposure
Paper: Pathway Driven Target Selection in Klebsiella pneumoniae: Insights Into Carbapenem Exposure. Federico Serral, et al. Front Cell Infect Microbiol. 2022;12:773405. PMC8841789, F1

Caption: Achieving a manually refined metabolic network for K. pneumoniae Kp13, Kp13-GEM. In (A) the main steps involved in the curation process of Kp13-GEM are shown, initially by an automatic generation of a draft network model using Pathway Tools. This model is subjected to a first annotation stage, where pathway holes and candidates are manually evaluated using the Pathway Hole Filler algorithm, followed by a second stage of curation where all pathways are evaluated. Panel (B) shows Kp13-GEM represented as a reaction graph. Nodes represent reactions, which are linked if a product in a given reaction is used by another as a substrate. The size of the nodes is proportional to their betweenness centrality. The red nodes are choke-points. The metabolic routes for Kdo transfer to lipid IVA and 2-oxoglutarate decarboxylation to succinyl-CoA, top ranked pathways in and, respectively, are detailed in the boxes next to the reaction graph.
